Organism: Homo sapiens

Regulation collected from pathway and interaction resources:
CREB1 (Cyclic AMP-responsive element-binding protein 1) activates [this gene product] [SPIKE; PMID 17482756]
Signalling regulators without a cited paper, each activates [this gene product]: IFNG [Wang]
SMAD3 (SMAD family member 3) induces transcription of [this gene product] [ExTRI, GEREDB, NTNU.Curated, TFactS, TRRUST, DoRothEA confidence D; PMID 11181520, 18184649, 19106105, 23567549, 24330518]
CTNNB1 (Catenin beta-1) induces transcription of [this gene product] [TFactS, TRRUST; PMID 15579438, 18948405, 24667650]
GLI2 (Transcription activator GLI2) induces transcription of [this gene product] [NTNU.Curated, TFactS, TRRUST, DoRothEA confidence A; PMID 14691458, 15140221, 18319260]
CREB1 (Cyclic AMP-responsive element-binding protein 1) induces transcription of [this gene product] [ExTRI, NTNU.Curated, SIGNOR; PMID 15130492, 17482756]
FOXL2 (Forkhead box protein L2) induces transcription of [this gene product] [ExTRI, NTNU.Curated; PMID 19106105, 23567549]
GLI1 (Transcription activator GLI1) induces transcription of [this gene product] [ExTRI, GEREDB, NTNU.Curated; PMID 18319260, 19860666]
PPARG (Peroxisome proliferator-activated receptor gamma) induces transcription of [this gene product] [ExTRI, NTNU.Curated; PMID 17592024, 18768463]
SMAD2 (SMAD family member 2) induces transcription of [this gene product] [ExTRI, NTNU.Curated, TFactS; PMID 11181520, 18184649]
AR (Androgen receptor) regulates transcription of [this gene product] [HTRIdb; PMID 20610535]
BRCA1 (Breast cancer type 1 susceptibility protein) induces transcription of [this gene product] [TRRUST; PMID 22685544]
FOXP3 (Forkhead box protein P3) regulates transcription of [this gene product] [HTRIdb; PMID 20554955]
LEF1 (Lymphoid enhancer-binding factor 1) induces transcription of [this gene product] [ExTRI, NTNU.Curated, SIGNOR; PMID 24344199]
MYOD1 (Myoblast determination protein 1) induces transcription of [this gene product] [SIGNOR; PMID 15130492]
NFATC2 (Nuclear factor of activated T-cells, cytoplasmic 2) induces transcription of [this gene product] [SIGNOR; PMID 15130492]
PPARA (Peroxisome proliferator-activated receptor alpha) induces transcription of [this gene product] [ExTRI, NTNU.Curated; PMID 17592024]
RELA (Transcription factor p65) induces transcription of [this gene product] [HTRI, HTRIdb, DoRothEA confidence D; PMID 18226221]
SP1 (Transcription factor Sp1) induces transcription of [this gene product] [ExTRI, NTNU.Curated; PMID 18768463]
TCF4 (Transcription factor 4) induces transcription of [this gene product] [TRRUST, DoRothEA confidence D; PMID 24667650]
TP73 (Tumor protein p73) regulates transcription of [this gene product] [HTRIdb; PMID 21245298]
Transcription factors without a cited paper, each regulates transcription of [this gene product]: E2F4 [PAZAR, RegNetwork, TRED, DoRothEA confidence A]
Small molecules without a cited paper, each acts on [this gene product]: 2375 [CancerDrugsDB]
Binding partners, no direction known: INHA [HPRD, Wang; PMID 2036994]; TXN [HINT, HuRI; PMID 12099690]

Intercellular roles and location: extracellular, intracellular, ligand, ligand regulator, secreted

Target: FST
Identifier: P19883
Protein name: Follistatin